Curated chemical-gene interactions, Comparative Toxicogenomics Database
Organism: Mus musculus

Interactions in context:
- [Ketamine results in increased cleavage of APP protein] which results in increased abundance of the compound (PMID 35378374)
- Monensin inhibits the reaction [[Ketamine results in increased cleavage of APP protein] which results in increased abundance of the compound] (PMID 35378374)
- [oxyphylla A results in decreased expression of APP protein] which results in decreased expression of the compound (PMID 35024177)

Compound: amyloid beta-protein (1-40) (MeSH C078592)
